MNXR199536: fructosyl amine oxidase (fructosamine-forming)

Reaction: (1-deoxy-D-fructos-1-yl)amine + an aldehyde + H2O2 = an N-(1-deoxy-D-fructos-1-yl)amine + O2 + H2O
Not balanced or not checked.
Compounds:
- (1-deoxy-D-fructos-1-yl)amine (MNXM1409476; chebi:228165), C6H14NO5, charge 1, SMILES [NH3+]CC(=O)[C@@H](O)[C@H](O)[C@H](O)CO
- an aldehyde (MNXM277; chebi:17478), CHO*, charge 0, SMILES [*]C=O
- H2O2 (MNXM732620; chebi:16240), H2O2, charge 0, SMILES [H]OO[H]
- an N-(1-deoxy-D-fructos-1-yl)amine (MNXM1562763; metacycM:CPD-25244), C7H14NO5*, charge 0, SMILES [*]CNCC(=O)[C@@H](O)[C@H](O)[C@H](O)CO
- O2 (MNXM735438; chebi:15379), O2, charge 0, SMILES O=O
- H2O (WATER; mnx:WATER), H2O, charge 0, SMILES [H]O[H]
EC numbers: 1.5.3.26 (fructosyl amine oxidase (fructosamine-forming))

The same reaction in each source database:
- MetaCyc RXN-22786: an N-(1-deoxy-D-fructos-1-yl)amine + dioxygen + H2O + H+ => (1-deoxy-D-fructos-1-yl)amine + an aldehyde + hydrogen peroxide
